IMP biosynthesis via de novo pathway in Streptococcus thermophilus (strain ATCC BAA-250 / LMG 18311)

Class: Purine metabolism

Sub-pathway: 5-amino-1-(5-phospho-D-ribosyl)imidazole from N(2)-formyl-N(1)-(5-phospho-D-ribosyl)glycinamide
Step 2 of 2: Phosphoribosylformylglycinamidine cyclo-ligase, gene purM (stu0033), UniProt Q5M6J5, EC 6.3.3.1
  2-formamido-N(1)-(5-O-phospho-beta-D-ribosyl)acetamidine + ATP = 5-amino-1-(5-phospho-beta-D-ribosyl)imidazole + ADP + phosphate + H(+) [RHEA:23032]
  Location: Cytoplasm
  Evidence for the pathway: by sequence model

Sub-pathway: 5-amino-1-(5-phospho-D-ribosyl)imidazole-4-carboxamide from 5-amino-1-(5-phospho-D-ribosyl)imidazole-4-carboxylate
Step 1 of 2: Phosphoribosylaminoimidazole-succinocarboxamide synthase, gene purC (stu0030), UniProt Q5M6J8, EC 6.3.2.6
  5-amino-1-(5-phospho-D-ribosyl)imidazole-4-carboxylate + L-aspartate + ATP = (2S)-2-[5-amino-1-(5-phospho-beta-D-ribosyl)imidazole-4-carboxamido]succinate + ADP + phosphate + 2 H(+) [RHEA:22628]
  Evidence for the pathway: by sequence model
